A drug

Properties:
Formula: (C9H11N)2. H2SO4
Exact mass: 364.1457
Mol weight: 364.46

Efficacy:
Antidepressant, Monoamine oxidase (MAO) inhibitor

Diseases:
Major depressive disorder

Targets:
MAO

Pathways of the targets:
Glycine, serine and threonine metabolism (hsa00260)
Arginine and proline metabolism (hsa00330)
Histidine metabolism (hsa00340)
Tyrosine metabolism (hsa00350)
Phenylalanine metabolism (hsa00360)
Tryptophan metabolism (hsa00380)
Drug metabolism - cytochrome P450 (hsa00982)
Serotonergic synapse (hsa04726)
Dopaminergic synapse (hsa04728)

Class:
Neuropsychiatric agent
DG01568  MAO inhibitor
DG01519  Non-selective monoamine oxidase inhibitor

Name of this drug: Tranylcypromine sulfate (USP)
KEGG drug D00826
Also called: Parnate (TN)

Classification:
Anatomical Therapeutic Chemical (ATC) classification > N NERVOUS SYSTEM > N06 PSYCHOANALEPTICS > N06A ANTIDEPRESSANTS > N06AF Monoamine oxidase inhibitors, non-selective > N06AF04 Tranylcypromine
USP drug classification > Antidepressants > Monoamine Oxidase Inhibitors > Tranylcypromine
Drug groups > Neuropsychiatric agent > DG01568  MAO inhibitor > DG01519  Non-selective monoamine oxidase inhibitor > DG00949  Tranylcypromine
Target-based classification of drugs > Enzymes > Oxidoreductases (EC1) > Amine oxidases > MAO

Comment:
ATC code: N06AF04
Chemical structure group: DG00949
Product (DG00949): D00826<US>

Cross-references:
CAS: 13492-01-8
PubChem: 7847891
ChEBI: 9653
LigandBox: D00826
